MNXR194113: reaction in the MetaNetX namespace

Reaction: UDP + prunetin-4'-O-beta-D-glucuronide = UDP-alpha-D-glucuronate + prunetin
Mass and charge balanced.
Compounds:
- UDP (MNXM1102128; chebi:58223), C9H11N2O12P2, charge -3, SMILES O=C1C=CN([C@@H]2O[C@H](COP(=O)([O-])OP(=O)([O-])[O-])[C@@H](O)[C@H]2O)C(=O)N1
- prunetin-4'-O-beta-D-glucuronide (MNXM1113195; chebi:147404), C22H19O11, charge -1, SMILES COC1=CC(O)=C2C(=O)C(C3=CC=C(O[C@@H]4O[C@H](C(=O)[O-])[C@@H](O)[C@H](O)[C@H]4O)C=C3)=COC2=C1
- UDP-alpha-D-glucuronate (MNXM1104890; chebi:58052), C15H19N2O18P2, charge -3, SMILES O=C1C=CN([C@@H]2O[C@H](COP(=O)([O-])OP(=O)([O-])O[C@H]3O[C@H](C(=O)[O-])[C@@H](O)[C@H](O)[C@H]3O)[C@@H](O)[C@H]2O)C(=O)N1
- prunetin (MNXM9059; chebi:147403), C16H11O5, charge -1, SMILES COC1=CC([O-])=C2C(=O)C(C3=CC=C(O)C=C3)=COC2=C1

The same reaction in each source database:
- Rhea 63588: prunetin + UDP-alpha-D-glucuronate = prunetin-4'-O-beta-D-glucuronide + UDP
